Pathway: L-arginine biosynthesis
Organism: Verticillium alfalfae (strain VaMs.102 / ATCC MYA-4576 / FGSC 10136) (Verticillium wilt of alfalfa) (Verticillium albo-atrum)

Class: Amino-acid biosynthesis

Sub-pathway: L-ornithine and N-acetyl-L-glutamate from L-glutamate and N(2)-acetyl-L-ornithine (cyclic)
Step 1 of 1: Arginine biosynthesis bifunctional protein ArgJ, mitochondrial, gene VDBG_00178, UniProt C9S923, EC 2.3.1.35, 2.3.1.1
  N(2)-acetyl-L-ornithine + L-glutamate = N-acetyl-L-glutamate + L-ornithine [RHEA:15349]
  L-glutamate + acetyl-CoA = N-acetyl-L-glutamate + CoA + H(+) [RHEA:24292]
  Location: Mitochondrion matrix
  Function: Catalyzes two activities which are involved in the cyclic version of arginine biosynthesis: the synthesis of acetylglutamate from glutamate and acetyl-CoA, and of ornithine by transacetylation between acetylornithine and glutamate.
  Evidence for the pathway: by sequence model

Sub-pathway: N(2)-acetyl-L-ornithine from L-glutamate
Step 1 of 4: Arginine biosynthesis bifunctional protein ArgJ, mitochondrial, gene VDBG_00178, UniProt C9S923, EC 2.3.1.35, 2.3.1.1
  N(2)-acetyl-L-ornithine + L-glutamate = N-acetyl-L-glutamate + L-ornithine [RHEA:15349]
  L-glutamate + acetyl-CoA = N-acetyl-L-glutamate + CoA + H(+) [RHEA:24292]
  Location: Mitochondrion matrix
  Function: Catalyzes two activities which are involved in the cyclic version of arginine biosynthesis: the synthesis of acetylglutamate from glutamate and acetyl-CoA, and of ornithine by transacetylation between acetylornithine and glutamate.
  Evidence for the pathway: by sequence model
